DA‐driven modulation of PFC contributing to adaptive and maladaptive stress response associated with depression and schizophrenia
Prefrontal Cortex Dysfunction as a Precipitating Factor for Schizophrenia and Depression. Daniela L. Uliana, et al. J Neurochem. 2026 Mar 10;170(3). PMC12976470, F2

DA‐driven modulation of PFC contributing to adaptive and maladaptive stress response associated with depression and schizophrenia. (A) Under adaptive stress response in adulthood, stress will increase DA neuron activity in the VTA and lead to increased outputs to PFC. DA in the plPFC will activate this area via its DA action on D1 receptors present on pyramidal neurons and inhibit GABAergic interneurons via D1. In the ilPFC, DA will lead to suppression of pyramidal neurons firing via D2 activation. This would serve to decrease the stress‐induced amygdala activation, which limits amygdala ability to further influence VTA activity via ventral pallidum. (B) In depression, repeated maladaptive stress will lead to a D1 hypofunction and D2‐high tone in the plPFC that will reduce pyramidal neuron firing and ultimately decrease the plPFC activity. This plPFC hypofunction will fail to regulate amygdala hyperexcitability. An amygdala hyperactivation would decrease the dopaminergic activity in the VTA via ventral pallidum activation. Lower DA inputs to the plPFC will perpetuate the lack of excitatory drive of DA over the plPFC. In the ilPFC, an initial DA activation of the ilPFC would cause an initial suppression of pyramidal neuron activity via D2 receptor stimulation but as the stress continues, this would result in a prolonged unregulated stress response and DA depletion with its consequent increased excitability by the lack of D2 activation. (C) For schizophrenia, during the adolescent period, stress will lead to an increased DA activity in the VTA, and its outputs to the PFC. In the immature plPFC, DA will increase GABAergic activity via D1 activation in the PV interneurons, which will decrease the plPFC's ability to regulate stress‐induced amygdala excitability. Increased amygdala drive to the ventral hippocampus will damage PV interneurons due to the immaturity of the PNN. It will cause PV loss and allow the ventral hippocampus to be hyperexcitable that will drive the perpetuation of a hyperdopaminergic state in the VTA via the nucleus accumbens‐ventral pallidum pathway. ilPFC, infralimbic portion of prefrontal cortex; PFC, prefrontal cortex; plPFC, prelimbic portion of prefrontal cortex; PNN, perineuronal net; DA, dopamine; PV, parvalbumin; VTA, ventral tegmental area
